Text mining of the figure suggests these Drosophila melanogaster genes: N-b, grh, ey, vnc, brm, nbs, osa

Caption: (a-c) Drosophila neural stem cells in the central brain (a) undergo a type I lineage (b) or a more elaborate type II lineage (c). (e-g) Epigenetic regulation of Drosophila neural stem cells alters their ability to respond to Notch signaling, which is normally present in stem cell progeny but suppressed by Brm (e) or Osa (f,g), Eyeless (i,j) or other Notch pathway repressors (h).
Paper: Opportunities lost and gained: Changes in progenitor competence during nervous system development. Dylan R. Farnsworth, et al. Neurogenesis (Austin). 2017;4(1):e1324260. PMC5479452, F2
Pathway figure: (a-c) Drosophila neural stem cells in the central brain (a) undergo a type I lineage (b) or a more elaborate type II lineage (c)
